APC/C-FZR1 (Anaphase promoting complex / FZR1(CDH1) activator)
Signalling relations curated in SPIKE. Organism: Homo sapiens.
At anaphase onset, the APC/C requires the activator protein CDC20 to target securin and cyclin B1 for proteasome-dependent degradation, but then depends on the CDC20-related protein FZR1 (also known as CDH1) to remain active until the onset of the next S phase

Complex with members: APC/C, FZR1, Phosphorylated APC/C, APC
Member of: cell cycle proteins:phospho-APC/C-FZR1 complex (complex)
Upstream: CycA-Cdk1 inhibits (-) APC/C-FZR1 by phosphorylation, acting on FZR1 [Bassermann 2009, PMID 19680264]
Upstream: FBXO5 inhibits (-) APC/C-FZR1 by physical interaction, acting on FZR1 [Eldridge 2006, PMID 16439210]
Upstream: CycA-Cdk2 inhibits (-) APC/C-FZR1 by phosphorylation, acting on CDC23 [S?rensen 2001, PMID 11340163]
Upstream: CycB-Cdc2 inhibits (-) APC/C-FZR1 by phosphorylation, acting on CDC23 [Castro 2005, PMID 15678131]
Downstream: APC/C-FZR1 inhibits (-) RRM2 by ubiquitination [Chabes 2003, PMID 12655059]
Downstream: APC/C-FZR1 inhibits (-) CDC25A by ubiquitination [Gutierrez 2006, PMID 16647857]
Downstream: APC/C-FZR1 inhibits (-) RAD17 by ubiquitination [Zhang 2010, PMID 20424596]
Downstream: APC/C-FZR1 inhibits (-) CLSPN by ubiquitination [Bassermann 2009, PMID 19680264]
Downstream: APC/C-FZR1 inhibits (-) AURKA by ubiquitination [Gutierrez 2006, PMID 16647857]
Downstream: APC/C-FZR1 inhibits (-) AURKB by ubiquitination [Gutierrez 2006, PMID 16647857]
Downstream: APC/C-FZR1 inhibits (-) DTYMK by ubiquitination [Gutierrez 2006, PMID 16647857]
Downstream: APC/C-FZR1 inhibits (-) TK1 by ubiquitination [Gutierrez 2006, PMID 16647857]
Downstream: APC/C-FZR1 inhibits (-) CDC20 by ubiquitination [Castro 2005, PMID 15678131]
Downstream: APC/C-FZR1 inhibits (-) PLK1 by ubiquitination [Gutierrez 2006, PMID 16647857] [Castro 2005, PMID 15678131]
Downstream: APC/C-FZR1 inhibits (-) CDCA3 by ubiquitination [Castro 2005, PMID 15678131]
Downstream: APC/C-FZR1 inhibits (-) CDC6 by ubiquitination [Castro 2005, PMID 15678131]
Downstream: APC/C-FZR1 inhibits (-) CCNB1 by ubiquitination. Cdh1 is essential for endoreplication of placental giant cells. [Li 2008, PMID 19160489]
Downstream: APC/C-FZR1 inhibits (-) ETS2 by ubiquitination [Li 2008, PMID 19160489]